Curated chemical-gene interactions, Comparative Toxicogenomics Database
Organism: Mus musculus

Interactions in context:
- [potassium perchlorate co-treated with the compound] results in decreased expression of ALDH1A1 mRNA (PMID 28017790)
- CNR1 protein affects the reaction [[potassium perchlorate co-treated with the compound] inhibits the reaction [Haloperidol results in increased phosphorylation of MAPK1 protein]] (PMID 28017790)
- CNR1 protein affects the reaction [[potassium perchlorate co-treated with the compound] inhibits the reaction [Haloperidol results in increased phosphorylation of MAPK3 protein]] (PMID 28017790)
- [potassium perchlorate co-treated with the compound] results in increased expression of COL6A1 mRNA (PMID 28017790)
- [potassium perchlorate co-treated with the compound] results in increased expression of DGKG mRNA (PMID 28017790)
- [potassium perchlorate co-treated with the compound] results in decreased expression of HR mRNA (PMID 28017790)
- [potassium perchlorate co-treated with the compound] inhibits the reaction [Haloperidol results in increased phosphorylation of MAPK1 protein] (PMID 28017790)
- [potassium perchlorate co-treated with the compound] inhibits the reaction [Haloperidol results in increased phosphorylation of MAPK3 protein] (PMID 28017790)

Effects on cell and tissue processes:
- CNR1 protein affects the reaction [HU 211 inhibits the reaction [[potassium perchlorate co-treated with the compound] results in increased locomotion involved in locomotory behavior]] (PMID 28017790)
- CNR1 protein affects the reaction [[potassium perchlorate co-treated with the compound] affects the reaction [Haloperidol results in decreased locomotion involved in locomotory behavior]] (PMID 28017790)
- CNR1 protein affects the reaction [[potassium perchlorate co-treated with the compound] results in increased locomotion involved in locomotory behavior] (PMID 28017790)
- HU 211 inhibits the reaction [[potassium perchlorate co-treated with the compound] results in increased locomotion involved in locomotory behavior] (PMID 28017790)
- [potassium perchlorate co-treated with the compound] affects the reaction [Haloperidol results in decreased locomotion involved in locomotory behavior] (PMID 28017790)
- [potassium perchlorate co-treated with the compound] results in increased locomotion involved in locomotory behavior (PMID 28017790)

Compound: 2-mercapto-1-methylimidazole (MeSH C107674)
